Organism: Halalkalibacterium halodurans (strain ATCC BAA-125 / DSM 18197 / FERM 7344 / JCM 9153 / C-125) (Bacillus halodurans)

Sub-pathway: D-glyceraldehyde 3-phosphate and glycerone phosphate from D-glucose
Step 2 of 4: Glucose-6-phosphate isomerase, gene pgi (BH3343), UniProt Q9K7L8, EC 5.3.1.9
  alpha-D-glucose 6-phosphate = beta-D-fructose 6-phosphate [RHEA:11816]
  Location: Cytoplasm
  Evidence for the pathway: by sequence model
Step 3 of 4: ATP-dependent 6-phosphofructokinase, gene pfkA (BH3164), UniProt Q9K843, EC 2.7.1.11
  beta-D-fructose 6-phosphate + ATP = beta-D-fructose 1,6-bisphosphate + ADP + H(+) [RHEA:16109]
  Cofactors: Mg(2+)
  Regulation: Allosterically activated by ADP and other diphosphonucleosides, and allosterically inhibited by phosphoenolpyruvate.
  Location: Cytoplasm
  Function: Catalyzes the phosphorylation of D-fructose 6-phosphate to fructose 1,6-bisphosphate by ATP, the first committing step of glycolysis.
  Evidence for the pathway: by sequence model

Sub-pathway: D-glyceraldehyde 3-phosphate from glycerone phosphate
Step 1 of 1: Triosephosphate isomerase, gene tpiA (BH3558), UniProt Q9K715, EC 5.3.1.1
  D-glyceraldehyde 3-phosphate = dihydroxyacetone phosphate [RHEA:18585]
  Location: Cytoplasm
  Function: Involved in the gluconeogenesis. Catalyzes stereospecifically the conversion of dihydroxyacetone phosphate (DHAP) to D-glyceraldehyde-3-phosphate (G3P).
  Evidence for the pathway: by sequence model

Sub-pathway: pyruvate from D-glyceraldehyde 3-phosphate
Step 2 of 5: Phosphoglycerate kinase, gene pgk (BH3559), UniProt Q9K714, EC 2.7.2.3
  (2R)-3-phosphoglycerate + ATP = (2R)-3-phospho-glyceroyl phosphate + ADP [RHEA:14801]
  Location: Cytoplasm
  Evidence for the pathway: by sequence model
Step 3 of 5: 2,3-bisphosphoglycerate-independent phosphoglycerate mutase, gene gpmI (BH3557), UniProt Q9K716, EC 5.4.2.12
  (2R)-2-phosphoglycerate = (2R)-3-phosphoglycerate [RHEA:15901]
  Cofactors: Mn(2+)
  Function: Essential for rapid growth and for sporulation. Catalyzes the interconversion of 2-phosphoglycerate and 3-phosphoglycerate.
  Evidence for the pathway: by sequence model
Step 4 of 5: Enolase, gene eno (BH3556), UniProt Q9K717, EC 4.2.1.11
  (2R)-2-phosphoglycerate = phosphoenolpyruvate + H2O [RHEA:10164]
  Cofactors: Mg(2+)
  Location: Cytoplasm. Secreted. Cell surface
  Evidence for the pathway: by sequence model

Pathway: glycolysis (carbohydrate degradation) in Halalkalibacterium halodurans (strain ATCC BAA-125 / DSM 18197 / FERM 7344 / JCM 9153 / C-125) (Bacillus halodurans).
